Organism: Desulfovibrionales
Source: RegPrecise 3
Regulator type: Transcription factor
Regulation mode: repressor
Genomes: Desulfovibrio desulfuricans G20 (4 genes); Desulfomicrobium baculatum DSM 4028 (1 genes); Desulfovibrio salexigens DSM 2638 (4 genes); Desulfovibrio magneticus RS-1 (1 genes)
Most common sites: ATTTTGATGACACTCAAAAT, GTTTTGACATCTTGACATAT, ATTTGGTTAATTTGCCAAAT, AATTTGCCAAATATAAACAT, ATTTTGGTAGTTTGAAAAAT

Regulated gene orthologs, most conserved first:
- arsR2 (transcriptional regulator, ArsR family): 2 of 4 genomes (Dbac_2827, Desal_2202)
- arsB (Arsenical-resistance protein ACR3): 1 of 4 genomes (Dde_2791)
- arsC-1 (Arsenate reductase (EC 1.20.4.1)): 1 of 4 genomes (Dde_2792)
- arsC-2 (Arsenate reductase): 1 of 4 genomes (Dde_2793)
- trxA (Thioredoxin domain-containing protein): 1 of 4 genomes (Desal_2204)
- arsC (Arsenate reductase (EC 1.20.4.1)): 1 of 4 genomes (DMR_01880)

Regulog: ArsR2 - Desulfovibrionales
Biological process: Arsenic resistance
Regulator family: ArsR
